PKIG (Homo sapiens): relations recorded in Comparative Toxicogenomics Database
Gene-to-gene relations here were derived automatically, often by joining two papers through a shared chemical. They need not mean that one gene acts on the other.

PKIG has its state changed by AQP7 [PMID 11972053, 32406909]; AQP9 [PMID 11972053, 19341753, 32406909]; AS3MT [PMID 28537708, 32406909]; CTSL [PMID 23968587, 32406909]; GSTO1 [PMID 16930657, 32406909]; PNP [PMID 12928150, 19248796, 32406909]; SLCO1B1 [PMID 16479312, 32406909].
PKIG is affected by (-)-demecolcine [PMID 23649840]; 17beta-estradiol [PMID 22574217]; 5-aza-2'-deoxycytidine [PMID 23300844]; O-methyleugenol [PMID 32234424]; S-(1,2-dichlorovinyl)-L-cysteine [PMID 35811015]; Vincristine [PMID 23649840]; aflatoxin B1 [PMID 20106945, 22100608]; all-trans-retinoic acid [PMID 33167477]; arsenite(3-) [PMID 32406909]; benzene [PMID 15929907]; benzo[a]pyrene [PMID 27901495, 32234424]; benzo[e]pyrene [PMID 30157460]; cisplatin [PMID 23300844, 27392435]; copper(II) sulfate [PMID 19549813]; cyclosporin A [PMID 25562108]; doxorubicin [PMID 29803840]; formaldehyde [PMID 23649840]; lipopolysaccharide [PMID 35811015]; methapyrilene [PMID 30157460]; oligomycin [PMID 32368861]; oxaliplatin [PMID 17762391]; silicon dioxide [PMID 25351596]; sulforaphane [PMID 31838189]; sunitinib [PMID 31533062]; valproic acid [PMID 28001369, 29154799].
PKIG is in a complex with G3BP1.